Lymphocryptovirus latent membrane protein 2A
KEGG ortholog K19460
Symbol: LMP2A

## Pathways
- Epstein-Barr virus infection (map05169)
- Viral carcinogenesis (map05203)

## Networks
- Epstein-Barr virus (EBV) (nt06165)
- TLR signaling (nt06517)
- TCR/BCR signaling (nt06537)
- EBV LMP2A to PI3K signaling pathway (N00266)
- EBV LMP2A/2B to IFN signaling pathway (N00471)
- EBV LMP2A to BCR signaling pathway (N00488)

## Functional classification
- KEGG Orthology (KO) > Brite Hierarchies > Viral protein families > Viral proteins
- Viral proteins > dsDNA viruses > Epstein-Barr virus (Human herpesvirus 4)

## References
- Sample J et al. Two related Epstein-Barr virus membrane proteins are encoded by separate genes. J Virol 63:933-7 (1989) PMID:2536113
- Dolan A et al. The genome of Epstein-Barr virus type 2 strain AG876. Virology 350:164-70 (2006) doi:10.1016/j.virol.2006.01.015
